MEF2D (Homo sapiens): relations recorded in PhosphoSitePlus

MEF2D has its phosphorylation controlled by CDK4 [PMID 17081983, 18491316, 18669648, 21712546, 21983960, 22424773 and 9 more]; CDK5 [PMID 16356933, 21983960, 23186163, 23312004, 23749302, 23836654 and 9 more]; DYRK1A [PMID 18669648, 19413330, 19651622, 20071362, 20363803, 21712546 and 22 more]; MAPK12 [PMID 16356933, 21983960, 23186163, 23312004, 23749302, 23836654 and 9 more]; MAPK13 [PMID 16356933, 16964243, 18212344, 18220336, 18452278, 18669648 and 43 more]; MAPK14 [PMID 16964243, 17081983, 18212344, 18491316, 18669648, 18691976 and 40 more].
MEF2D has its state changed by MAPK12 [PMID 9069290, 9858528, 9988769, 10330143, 10805738, 16356933 and 14 more]; MAPK14 [PMID 9069290, 9858528, 9988769, 10330143, 10805738, 16964243 and 45 more].